Pathway figure: Schematic representation of the neuroactive steroids biosynthetic pathway from human adrenal glands
Paper: Differential hypothalamic-pituitary-adrenal activation of the neuroactive steroids pregnenolone sulfate and deoxycorticosterone in healthy controls and alcohol-dependent subjects. Patrizia Porcu, et al. Psychoneuroendocrinology. ;33(2):214-226. PMC2262103, Figure 1
Possible Homo sapiens genes, matched automatically to the figure's text: CYP21A2, CYP17A1, CYP11A1, CYP11B1, DHRS9
